hsa-miR-25-5p
Homo sapiens, DIANA-TarBase

Experimentally supported targets (21):
- ZBTB7A (zinc finger and BTB domain containing 7A)
- PIGX (phosphatidylinositol glycan anchor biosynthesis class X)
- CRTAP (cartilage associated protein)
- DYNC1H1 (dynein cytoplasmic 1 heavy chain 1)
- FBXO28 (F-box protein 28)
- ACTN4 (actinin alpha 4)
- STARD3 (StAR related lipid transfer domain containing 3)
- TRIM39-RPP21 (TRIM39-RPP21 readthrough)
- ATP9A (ATPase phospholipid transporting 9A)
- AHNAK (AHNAK nucleoprotein)
- TUBA1B (tubulin alpha 1b)
- EIF3A (eukaryotic translation initiation factor 3 subunit A)
- SRRM2 (serine/arginine repetitive matrix 2)
- UBE2S (ubiquitin conjugating enzyme E2 S)
- AFF1 (ALF transcription elongation factor 1)
- NUMB (NUMB endocytic adaptor protein)
- RELA (RELA proto-oncogene, NF-kB subunit)
- ILK (integrin linked kinase)
- NFIX (nuclear factor I X)
- DNPEP (aspartyl aminopeptidase)
- LATS1 (large tumor suppressor kinase 1)
